# (Gal)3 (GalNAc)1 (GlcNAc)3
KEGG glycan G11535

[Properties]
  Mass: 1317.2
  Composition: (Gal)3 (GalNAc)1 (GlcNAc)3

[Cross-references]
  GlyTouCan: G05128BK
  JCGGDB: JCGG-STR029295

[References]
  Podolsky DK. Oligosaccharide structures of isolated human colonic mucin species. J Biol Chem 260:15510-5 (1985) PMID:4066681
